(MurNAc)1 (D-Ala-D-Ala-Lys-D-Glu-Ala)1 (PP-Und)1
KEGG glycan G10551

## Properties
- Composition: (MurNAc)1 (D-Ala-D-Ala-Lys-D-Glu-Ala)1 (PP-Und)1

## Cross-references
- GlyTouCan: G93554YM
